Type: synthetic organic

Targets:
1. ABL proto-oncogene 1, non-receptor tyrosine kinase [ABL1] (inhibitor, inhibition; pIC50 8.4; human; PMID 31244114)
2. ABL proto-oncogene 1, non-receptor tyrosine kinase [ABL1] (inhibitor, inhibition; pKd 7.8; human; PMID 31244114)
3. BLK proto-oncogene, Src family tyrosine kinase [BLK] (inhibitor, inhibition; pKd 6.7; human; PMID 31244114)
4. LCK proto-oncogene, Src family tyrosine kinase [LCK] (inhibitor, inhibition; pKd 6.8; human; PMID 31244114)
5. LIM domain kinase 1 [LIMK1] (inhibitor, inhibition; pKd 7.6; human; PMID 31244114)
6. LIM domain kinase 2 [LIMK2] (inhibitor, inhibition; pKd 7.2; human; PMID 31244114)
7. receptor interacting serine/threonine kinase 2 [RIPK2] (inhibitor, inhibition; pKd 7.2; human; PMID 31244114)
8. ZAK sterile alpha motif and leucine zipper containing kinase AZK [MAP3K20] (inhibitor, inhibition, selective; pKd 8.1; human; PMID 31244114)
9. ZAK sterile alpha motif and leucine zipper containing kinase AZK [MAP3K20] (inhibitor, inhibition; pIC50 8.4; human; PMID 31244114)

Ligand: ZAK inhibitor 6p